A KEGG ortholog group

## Reactions catalysed
  ATP + L-Isoleucine + tRNA(Ile) <=> AMP + Diphosphate + L-Isoleucyl-tRNA(Ile) (R03656)

## Pathways
  Aminoacyl-tRNA biosynthesis (map00970)

## Diseases
  CAGSSS syndrome (H02232)
  Growth retardation, impaired intellectual development, hypotonia, and hepatopathy (H02437)

## Functional classification
  KEGG Orthology (KO) > Brite Hierarchies > Protein families: metabolism > Amino acid related enzymes
  KEGG Orthology (KO) > Brite Hierarchies > Protein families: genetic information processing > Transfer RNA biogenesis
  Enzymes > 6. Ligases > 6.1  Forming carbon-oxygen bonds > 6.1.1  Ligases forming aminoacyl-tRNA and related compounds > 6.1.1.5  isoleucine---tRNA ligase
  Amino acid related enzymes > Aminoacyl-tRNA synthetase > Class I (U)
  Transfer RNA biogenesis > Eukaryotic type > Aminoacyl-tRNA synthetases (AARSs) > Multi-aminoacyl-tRNA synthetase complex (MSC)
  Transfer RNA biogenesis > Prokaryotic type > Aminoacyl-tRNA synthetases (AARSs) > Other AARSs
  Aminoacyl-tRNA synthetases [br01613.html] > Aminoacyl-tRNA synthetases in prokaryotes and eukaryotes

This ortholog is isoleucyl-tRNA synthetase.
KEGG ortholog K01870
Symbol: IARS, ileS
EC: 6.1.1.5

## Genes in model organisms
  Homo sapiens (human): IARS1, IARS2
  Mus musculus (house mouse): Iars1, Iars2
  Drosophila melanogaster (fruit fly): IleRS, IleRS-m
  Caenorhabditis elegans (nematode): iars-2, iars-1
  Saccharomyces cerevisiae (budding yeast): ILS1, ISM1
  Arabidopsis thaliana (thale cress): AT4G10320, OVA2
  Escherichia coli K-12 MG1655: ileS
  Bacillus subtilis subsp. subtilis 168: ileS
  Rattus norvegicus (rat): Iars1, Iars2
  Danio rerio (zebrafish): iars2, iars1
  Schizosaccharomyces pombe (fission yeast): ism1, irs1
  Oryza sativa japonica (Japanese rice): 4330908, 9270869, 9272464
  Mycobacterium tuberculosis H37Rv: ileS
  Pseudomonas aeruginosa PAO1: ileS
  Synechocystis sp. PCC 6803: ileS

## Cross-references
  COG: COG0060
  GO: 0004822

## References
  Shiba K et al. Human cytoplasmic isoleucyl-tRNA synthetase: selective divergence of the anticodon-binding domain and acquisition of a new structural unit. Proc Natl Acad Sci U S A 91:7435-9 (1994) PMID:8052601
  Park SG et al. Aminoacyl tRNA synthetases and their connections to disease. Proc Natl Acad Sci U S A 105:11043-9 (2008) doi:10.1073/pnas.0802862105
  Ling J et al. Aminoacyl-tRNA synthesis and translational quality control. Annu Rev Microbiol 63:61-78 (2009) doi:10.1146/annurev.micro.091208.073210
